Pentobarbital
Lithobates pipiens, Comparative Toxicogenomics Database, MeSH D010424

Pentobarbital results in increased expression of:
- CYP2B1 (PMID 9535735)

Interactions in context:
- Aldrin promotes the reaction [Pentobarbital results in increased expression of CYP2B1 protein] (PMID 9535735)
